Organism: Homo sapiens

Ligands in cell-cell communication lists:
SEMA6D (Semaphorin-6D): listed by CellChatDB (via LIANA), CellPhoneDB (via LIANA), Cellinker (via LIANA), LIANA consensus, OmniPath ligrecextra; PMID 19176370, 22325954, 14977921

Receptor: KDR+PLXNA1